Reaction: diphosphate (MNXM11) + C-terminal S-carboxamide-L-cysteinyl residue (MNXM147988) + AMP (MNXM728294) + phosphate (MNXM9) = carbamoyl phosphate (MNXM138) + ATP (MNXM3) + L-cysteino group (MNXM59361) + H2O (WATER)
Not balanced or not checked.
Compounds:
- diphosphate (MNXM11; chebi:33019), HO7P2, charge -3, SMILES [H]OP(=O)([O-])OP(=O)([O-])[O-]
- C-terminal S-carboxamide-L-cysteinyl residue (MNXM147988; chebi:139126), C4H6N2O3S*, charge -1, SMILES [*]N[C@@H](CSC(N)=O)C(=O)[O-]
- AMP (MNXM728294; chebi:456215), C10H12N5O7P, charge -2, SMILES NC1=NC=NC2=C1N=CN2[C@@H]1O[C@H](COP(=O)([O-])[O-])[C@@H](O)[C@H]1O
- phosphate (MNXM9; chebi:43474), HO4P, charge -2, SMILES [H]OP(=O)([O-])[O-]
- carbamoyl phosphate (MNXM138; chebi:58228), CH2NO5P, charge -2, SMILES [H]N([H])C(=O)OP(=O)([O-])[O-]
- ATP (MNXM3; chebi:30616), C10H12N5O13P3, charge -4, SMILES NC1=NC=NC2=C1N=CN2[C@@H]1O[C@H](COP(=O)([O-])OP(=O)([O-])OP(=O)([O-])[O-])[C@@H](O)[C@H]1O
- L-cysteino group (MNXM59361; chebi:32448), C3H6NO2S*, charge 0, SMILES [*]N[C@@H](CS)C(=O)O
- H2O (WATER; mnx:WATER), H2O, charge 0, SMILES [H]O[H]

The same reaction in each source database:
- MetaCyc: carbamoyl phosphate + a HypE [NiFe]-hydrogenase maturation protein + ATP + H2O => a [HypE hydrogenase maturation protein]-S-carbamoyl-L-cysteine + AMP + diphosphate + phosphate + H+
- ModelSEED: H2O + ATP + Carbamoylphosphate + HypE-Proteins = Phosphate + PPi + AMP + 2 H+ + HypE-S-carboxamide

Names: HypF carbamoyltransferase
EC numbers: 6.1.2.-; 6.2.1
Source identifiers: MetaCyc RXN0-6435, ModelSEED rxn44459
MetaNetX MNXR191780
